Pathway figure: Comparative Transcriptome Analysis Reveals the Genetic Basis of Skin Color Variation in Common Carp
Paper: Comparative Transcriptome Analysis Reveals the Genetic Basis of Skin Color Variation in Common Carp. Yanliang Jiang, et al. PLoS One. 2014;9(9):e108200. PMC4177847, F4
Automatic matches of the figure's words to Homo sapiens gene names (unchecked): WNT5B, ASIP, SFRP5, MC1R, FGFR2, MITF, DCT, TYRP1
Automatic matches of the figure's words to Mus musculus gene names (unchecked): Wnt5b, Sfrp5, Mc1r, Fgfr2, Mitf, Dct, Tyrp1

Caption: represents the melanin biosynthesis pathway. represents the Wnt signaling pathway. represents the MAPK signaling pathway.
